MNXR156012: Diaponeurosporene oxidase

Reaction: All-trans-4,4'-diaponeurosporene + FAD + O2 = 4,4'-diaponeurosporenal + FADH2 + H2O
Not balanced or not checked.
Compounds:
- All-trans-4,4'-diaponeurosporene (MNXM1091941; biggM:44dpnp)
- FAD (MNXM1364149; chebi:57692), C27H33N9O15P2, charge 0, SMILES CC1=CC2=C(C=C1C)N(C[C@H](O)[C@H](O)[C@H](O)COP(=O)(O)OP(=O)(O)OC[C@H]1O[C@@H](N3C=NC4=C3N=CN=C4N)[C@H](O)[C@@H]1O)C1=NC(=O)NC(=O)C1=N2
- O2 (MNXM735438; chebi:15379), O2, charge 0, SMILES O=O
- 4,4'-diaponeurosporenal (MNXM1091942; biggM:44dpnsp)
- FADH2 (MNXM1105762; chebi:58307), C27H33N9O15P2, charge -2, SMILES CC1=CC2=C(C=C1C)N(C[C@H](O)[C@H](O)[C@H](O)COP(=O)([O-])OP(=O)([O-])OC[C@H]1O[C@@H](N3C=NC4=C3N=CN=C4N)[C@H](O)[C@@H]1O)C1=C(N2)C(=O)NC(=O)N1
- H2O (WATER; mnx:WATER), H2O, charge 0, SMILES [H]O[H]

The same reaction in each source database:
- BiGG DPNSPO (Diaponeurosporene oxidase): Flavin adenine dinucleotide reduced + H2O H2O + 4,4'-diaponeurosporenal = Flavin adenine dinucleotide oxidized + O2 O2 + All-trans-4,4'-diaponeurosporene
